NOL6: innate immunity interactions
Curated in InnateDB. Organism: Homo sapiens.

RNF2 interacts with NOL6 (physical association). anti bait coimmunoprecipitation, epithelial cell, prostate gland, PMID 24457600; affinity chromatography technology, PMID 24457600